Kinetic measurements of one enzymatic reaction
Enterobacter cloacae: beta-lactamase (EC 3.5.2.6), ampC (P05364). Source: Kinetics of turnover of cefotaxime by the Enterobacter cloacae P99 and GCl beta-lactamases: two free enzyme forms of the P99 beta-lactamase detected by a combination of pre- and post-steady state kinetics (PMID 14992604).
  forward direction; rate law Michaelis-Menten; pH 7.5, 25 °C; kcat 19 ± 2 s^-1, concentration(unknown compound) 1e-06 M, concentration(3-[2-(2-Aminothiazol-4-yl)-2-(Z)-methoxyiminoacetylglycyl]oxybenzoic acid) 2e-06 to 0.0001 M, Km(3-[2-(2-Aminothiazol-4-yl)-2-(Z)-methoxyiminoacetylglycyl]oxybenzoic acid) 5.9e-05 ± 1.5e-05 M, kcat/Km(3-[2-(2-Aminothiazol-4-yl)-2-(Z)-methoxyiminoacetylglycyl]oxybenzoic acid) 3.3e+05 M^-1 s^-1
  forward direction

Reaction: H2O + 3-[2-(2-Aminothiazol-4-yl)-2-(Z)-methoxyiminoacetylglycyl]oxybenzoic acid <-> 3-Hydroxybenzoate + 2-(2-Aminothiazol-4-yl)-2-(Z)-methoxyiminoacetylglycine (SABIO-RK)
MetaNetX Reaction: MNXR132892